beta-1,3-galactosyltransferase / beta-1,3-N-acetylglucosaminyltransferase
KEGG ortholog K02175
Symbol: BRN
EC: 2.4.1.62, 2.4.1.-

Pathways
  Dorso-ventral axis formation (map04320)

Functional classification
  KEGG Orthology (KO) > Brite Hierarchies > Protein families: metabolism > Glycosyltransferases
  Enzymes > 2. Transferases > 2.4  Glycosyltransferases > 2.4.1  Hexosyltransferases > 2.4.1.62  ganglioside galactosyltransferase
  Glycosyltransferases > Glycan extension > Glycolipid

Genes in model organisms
  Drosophila melanogaster (fruit fly): brn
  Caenorhabditis elegans (nematode): bre-5

Cross-references
  GO: 0047915 0046981
  CAZy: GT31

References
  Goode S et al. The neurogenic genes egghead and brainiac define a novel signaling pathway essential for epithelial morphogenesis during Drosophila oogenesis. Development 122:3863-79 (1996) PMID:9012507
  Wandall HH et al. Egghead and brainiac are essential for glycosphingolipid biosynthesis in vivo. J Biol Chem 280:4858-63 (2005) doi:10.1074/jbc.C400571200
